Pathway figure: GTP Binding Protein Gtr1 Cooperating with ASF1 Regulates Asexual Development in Stemphylium eturmiunum
Paper: GTP Binding Protein Gtr1 Cooperating with ASF1 Regulates Asexual Development in Stemphylium eturmiunum. Shi Wang, et al. Int J Mol Sci. 2022 Aug;23(15):8355. PMC9369126, F6

Caption: A model for ASF1 binding H4 (ASF1-H4) to interact with GTR1 and then to mediate asexual reproduction in Stemphylium eturmiunum. ASF1 interacts with H4 and then they are translocated into nuclei through the nuclear pore. The dimer of ASF1-H4 regulates DNA replication and damage repair in previous studies. Herein, ASF1-H4 combines with GTR1 to constitute a trimeric complex which in turn is involved in the central regulatory pathway to modulate asexual reproduction.
